Pathway: 7-cyano-7-deazaguanine biosynthesis
Organism: Methanocorpusculum labreanum (strain ATCC 43576 / DSM 4855 / Z)

Class: Purine metabolism

Member: 7-cyano-7-deazaguanine synthase, gene queC (Mlab_1618), UniProt A2STX4, EC 6.3.4.20
  7-carboxy-7-carbaguanine + NH4(+) + 2 ATP => 7-cyano-7-carbaguanine + 2 AMP + 2 diphosphate + 2 H(+) [RHEA:27982]
  7-carboxy-7-carbaguanine + ATP + H(+) => 7-carboxyadenylyl-7-carbaguanine + diphosphate [RHEA:85175]
  7-carboxyadenylyl-7-carbaguanine + NH4(+) => 7-amido-7-carbaguanine + AMP + 2 H(+) [RHEA:85179]
  7-amido-7-carbaguanine + ATP => 7-iminomethyladenylyl-7-carbaguanine + diphosphate [RHEA:85183]
  7-iminomethyladenylyl-7-carbaguanine => 7-cyano-7-carbaguanine + AMP + H(+) [RHEA:85187]
  Cofactors: Zn(2+)
  Function: Catalyzes the ATP-dependent conversion of 7-carboxy-7-deazaguanine (CDG) to 7-cyano-7-deazaguanine (preQ(0)).
  Evidence for the pathway: by sequence model
